Mannitol
Canis lupus familiaris, Comparative Toxicogenomics Database, MeSH D008353

Mannitol results in increased expression of protein:
- CLDN4 (PMID 23816505)

Effects on cell and tissue processes:
- Mannitol results in increased cardiac muscle contraction, in Heart (PMID 6768876)
- Mannitol results in decreased positive regulation of cell size, in Myocytes, Cardiac (PMID 963849)
- Mannitol results in decreased positive regulation of cell size, in Heart, Endothelial Cells (PMID 963849)
- Mannitol results in increased positive regulation of urine volume, in Kidney (PMID 702355)
